A KEGG ortholog group

[Reactions catalysed]
* Butanal + NADH + H+ <=> 1-Butanol + NAD+ (R03544)
* Butanal + NADPH + H+ <=> 1-Butanol + NADP+ (R03545)

[Pathways]
* Butanoate metabolism (map00650)
* Metabolic pathways (map01100)
* Microbial metabolism in diverse environments (map01120)

The ortholog described above: butanol dehydrogenase
KEGG ortholog K00100
Symbol: bdhAB
EC: 1.1.1.-

[Cross-references]
* COG: COG1979
* GO: 1990362

[References]
* Walter KA et al. Molecular characterization of two Clostridium acetobutylicum ATCC 824 butanol dehydrogenase isozyme genes. J Bacteriol 174:7149-58 (1992) PMID:1385386
